Increase, Cell cycle disruption leads to Altered, Meiotic chromosome dynamics
Key event relationship 2791, AOP-Wiki
Upstream event: Increase, Cell cycle disruption
Downstream event: Altered, Meiotic chromosome dynamics

Part of:
- Deposition of ionizing energy leads to population decline via impaired meiosis (AOP 396)